Organism: Homo sapiens
Category: Metabolic

Summary
Metabolites of Bromocriptine are predicted with biotransformer.

Proteins
Cytochrome P450 3A4 (CYP3A4, P08684)

Compounds and other labels in the diagram
Bromocriptine; Liver

References
PMID 35536252

Pathway: Bromocriptine Predicted Metabolism Pathway new (PW175984)